Caffeine (fungal) degradation pathway (EAWAG Biocatalysis/Biodegradation Database)

Caffeine (1,3,7-trimethylxanthine) is found naturally in coffee, tea and cocoa and used as a food and drug additive. When ingested by humans, caffeine stimulates the central nervous system, elevates blood pressure, increases metabolic rate, and acts as a diuretic (Higdon and Frei, 2006). Caffeine consumption may reduce the risk of Parkinson's disease. However, adverse reactions to caffeine consumption can include anxiety, insomnia, heart palpitations, abdominal pain, and nausea, and high caffeine intake has been linked with increased risk of osteoporosis and complications in pregnancy (Dash and Gummadi, 2006). Caffeine is also mildly addictive. Withdrawal symptoms can include headache, fatigue, depressed mood, difficulty concentrating, irritability, nausea, and muscle pain (Higdon and Frei, 2006).
Coffee pulp, a waste product produced during coffee processing, is a major pollutant in water bodies near coffee plants. Even though it is high in nutrients, it cannot be used as animal feed due to the high levels of caffeine and other unwanted compounds (Pandey et al., 2000). Solvents commonly used to produce caffeine-free products are either very expensive to use or toxic (Dash and Gummadi, 2006). However, a number of bacterial and fungal strains capable of degrading caffeine have been identified (Mazzafera, 2004).
The pathway described below has been documented for members of the fungal species Penicillium commune and Aspergillus tamarii (Hakil et al. 1998. Enzyme Microb Technol 22: 355-359), other members of these two genera, and the bacterial species Pseudomonas putida CBB5 (Yu et al., 2009). In the major fungal pathway, caffeine degrades via theophylline (1,3-dimethylxanthine) and 3-methylxanthine to xanthine. Bacterial and minor fungal pathway branches funnel through paraxanthine and theobromine. In contrast to other known bacterial pathways, no methyluric acids are reported as degradation products.
Organisms known to start this pathway: Aspergillus tamarii; Penicillium commune; Pseudomonas putida CBB5.

Reactions in order from the starting compound:
1. Caffeine (CN1C=NC2=C1C(=O)N(C)C(=O)N2C) + NAD(P)H + H+ + O2 => Theobromine (Cn1cnc2n(C)c(=O)[nH]c(=O)c12) + NAD(P)+ + H2O + CH2O; catalysed by caffeine demethylase (EC 1.13.12.-); rule bt0243: N-substituted Amide to Amide + Aldehyde or Ketone; reference: Mazzafera P. Front Biosci (2004) 9: 1348-59.
2. Caffeine (CN1C=NC2=C1C(=O)N(C)C(=O)N2C) + NAD(P)H + H+ + O2 => Paraxanthine (Cn1cnc2[nH]c(=O)n(C)c(=O)c12) + NAD(P)+ + H2O + CH2O; catalysed by caffeine demethylase (EC 1.13.12.-); rule bt0243: N-substituted Amide to Amide + Aldehyde or Ketone; reference: Mazzafera P. Front Biosci (2004) 9: 1348-59.
3. Caffeine (CN1C=NC2=C1C(=O)N(C)C(=O)N2C) + NAD(P)H + H+ + O2 => Theophylline (Cn1c2nc[nH]c2c(=O)n(C)c1=O) + NAD(P)+ + H2O + CH2O; catalysed by caffeine demethylase (EC 1.13.12.-); rule bt0063: tertiary Amine to secondary Amine + Aldehyde or Ketone; reference: Hakil, M., Denis, S., Viniegra-Gonzalez, G., & Augur, C. (1998). Degradation and Product Analysis of Filamentous Fungi. Enzyme and Microbial Technology, 22(5), 355-359.
4. Theobromine (Cn1cnc2n(C)c(=O)[nH]c(=O)c12) + NAD(P)H + H+ + O2 => 3-Methylxanthine (Cn1c2nc[nH]c2c(=O)[nH]c1=O) + NAD(P)+ + H2O + CH2O; catalysed by theobromine demethylase (EC 1.13.12.-); rule bt0063: tertiary Amine to secondary Amine + Aldehyde or Ketone; reference: Mazzafera P. Front Biosci (2004) 9: 1348-59.
5. Paraxanthine (Cn1cnc2[nH]c(=O)n(C)c(=O)c12) + 2H+ + 2e- + O2 => 7-Methylxanthine (Cn1cnc2[nH]c(=O)[nH]c(=O)c12) + H2O + CH2O; catalysed by paraxanthine demethylase (EC 1.13.12.-); rule bt0243: N-substituted Amide to Amide + Aldehyde or Ketone; reference: Mazzafera P. Front Biosci (2004) 9: 1348-59.
6. Paraxanthine (Cn1cnc2[nH]c(=O)n(C)c(=O)c12) + 2H+ + 2e- + O2 => 1-Methylxanthine (Cn1c(=O)[nH]c2nc[nH]c2c1=O) + H2O + CH2O; catalysed by paraxanthine demethylase (EC 1.13.12.-); rule bt0063: tertiary Amine to secondary Amine + Aldehyde or Ketone; reference: Mazzafera P. Front Biosci (2004) 9: 1348-59.
7. Theophylline (Cn1c2nc[nH]c2c(=O)n(C)c1=O) + NAD(P)H + H+ + O2 => 3-Methylxanthine (Cn1c2nc[nH]c2c(=O)[nH]c1=O) + NAD(P)+ + H2O + CH2O; catalysed by theophylline demethylase (EC 1.13.12.-); rule bt0243: N-substituted Amide to Amide + Aldehyde or Ketone; reference: Hakil, M., Denis, S., Viniegra-Gonzalez, G., & Augur, C. (1998). Degradation and Product Analysis of Filamentous Fungi. Enzyme and Microbial Technology, 22(5), 355-359.
8. Theophylline (Cn1c2nc[nH]c2c(=O)n(C)c1=O) + NAD(P)H + H+ + O2 => 1-Methylxanthine (Cn1c(=O)[nH]c2nc[nH]c2c1=O) + NAD(P)+ + H2O + CH2O; catalysed by theophylline demethylase (EC 1.13.12.-); rule bt0243: N-substituted Amide to Amide + Aldehyde or Ketone; reference: Hakil, M., Denis, S., Viniegra-Gonzalez, G., & Augur, C. (1998). Degradation and Product Analysis of Filamentous Fungi. Enzyme and Microbial Technology, 22(5), 355-359.
9. 3-Methylxanthine (Cn1c2nc[nH]c2c(=O)[nH]c1=O) + NAD(P)H + H+ + O2 => Xanthine (O=c1[nH]c2nc[nH]c2c(=O)[nH]1) + NAD(P)+ + H2O + CH2O; catalysed by heteroxanthine demethylase (EC 1.14.13.128); rule bt0243: N-substituted Amide to Amide + Aldehyde or Ketone; reference: Asano, Y., Komeda, T., & Yamada, H. (1993). Microbial Production of Theobromine from Caffeine. Bioscience, biotechnology, and biochemistry, 57(8), 1286-1289.
10. 7-Methylxanthine (Cn1cnc2[nH]c(=O)[nH]c(=O)c12) + NAD(P)H + H+ + O2 => Xanthine (O=c1[nH]c2nc[nH]c2c(=O)[nH]1) + NAD(P)+ + H2O + CH2O; catalysed by heteroxanthine demethylase (EC 1.14.13.128); rule bt0063: tertiary Amine to secondary Amine + Aldehyde or Ketone; reference: Asano, Y., Komeda, T., & Yamada, H. (1993). Microbial Production of Theobromine from Caffeine. Bioscience, biotechnology, and biochemistry, 57(8), 1286-1289.
11. 1-Methylxanthine (Cn1c(=O)[nH]c2nc[nH]c2c1=O) + NAD(P)H + H+ + O2 => Xanthine (O=c1[nH]c2nc[nH]c2c(=O)[nH]1) + NAD(P)+ + H2O + CH2O; catalysed by heteroxanthine demethylase (EC 1.14.13.128); rule bt0243: N-substituted Amide to Amide + Aldehyde or Ketone; reference: Asano, Y., Komeda, T., & Yamada, H. (1993). Microbial Production of Theobromine from Caffeine. Bioscience, biotechnology, and biochemistry, 57(8), 1286-1289.
Shares reactions with the pathways: Caffeine.

Text map:
                                                               Caffeine
                                                       Pseudomonas putida CBB5
                                                         Penicillium commune
                                                         Aspergillus tamarii
                                                              and others
                                                                  |
                                                                  |
                                                                  |
                                                                  |
                           +--------------------------------------+----------------------------+
                           |                                      |                            |
                           | caffeine                             | caffeine                   | caffeine
                           | demethylase                          | demethylase                | demethylase
                           |                                      |                            |
                           |                                      |                            |
                           v                                      v                            v
                      Paraxanthine                           Theophylline                 Theobromine
                           |                                      |                            |
                           |                                      |                            |
                           |                                      |                            |
                   +-------+---------+                 +----------+----------+                 |
                   |                 |                 |                     |                 |
                   |                 |                 |                     |                 |
                   | paraxanthine    | paraxanthine    | theophylline        | theophylline    | theobromine
                   | demethylase     | demethylase     | demethylase         | demethylase     | demethylase
                   |                 |                 |                     |                 |
                   v                 v                 v                     v                 v
            7-Methylxanthine           1-Methylxanthine                        3-Methylxanthine
                   |                          |                                        |
                   |                          |                                        |
                   |                          |                                        |
                   | heteroxanthine           | heteroxanthine                         | heteroxanthine
                   | demethylase              | demethylase                            | demethylase
                   |                          |                                        |
                   |                          |                                        |
                   |                          |                                        |
                   +--------------------------+--------------> Xanthine <--------------+
                                                                  |
                                                                  |
                                                                  |
                                                                  |
                                                                  |
                                                                  v
                                                             Intermediary
                                                              Metabolism
                                                                (KEGG)